znf143b (ZFIN:ZDB-GENE-040426-1586)
Organism: Danio rerio
Type: Gene Ontology causal activity model

Annotated activities:
- znf143b acts causally upstream of or within positive regulation of DNA-templated transcription [direct assay: PMID 22268977]